10 reactions in ModelSEED biochemistry, ordered through shared intermediates.

1. ribose-5-phosphate <=> D-Ribulose5-phosphate
  D-ribose-5-phosphate aldose-ketose-isomerase, rxn00777; EC 5.3.1.6; dG'0 0.7 +/- 0.3 kcal/mol (openTECR)
2. D-Ribulose5-phosphate <=> D-Xylulose5-phosphate
  D-Ribulose-5-phosphate 3-epimerase, rxn01116; EC 5.1.3.1; dG'0 -0.2 +/- 0.3 kcal/mol (openTECR)
3. Glyceraldehyde3-phosphate + Sedoheptulose7-phosphate <=> ribose-5-phosphate + D-Xylulose5-phosphate
  Sedoheptulose-7-phosphate:D-glyceraldehyde-3-phosphate glycolaldehyde transferase, rxn01200; EC 2.2.1.1; dG'0 0.3 +/- 0.3 kcal/mol (openTECR)
4. Glyceraldehyde3-phosphate + beta-D-Fructose 6-phosphate <=> D-Xylulose5-phosphate + D-Erythrose4-phosphate
  beta-D-Fructose 6-phosphate:D-glyceraldehyde-3-phosphate glycolaldehyde transferase, rxn15271; EC 2.2.1.1; dG'0 1.8 +/- 0.4 kcal/mol (openTECR)
5. Glyceraldehyde3-phosphate + Sedoheptulose7-phosphate <=> D-fructose-6-phosphate + D-Erythrose4-phosphate
  sedoheptulose-7-phosphate:D-glyceraldehyde-3-phosphate glyceronetransferase, rxn01333; EC 2.2.1.2; dG'0 0.0 +/- 0.3 kcal/mol (openTECR)
6. Glyceraldehyde3-phosphate + Sedoheptulose7-phosphate <=> D-Erythrose4-phosphate + beta-D-Fructose 6-phosphate
  TRANSALDOL-RXN.d, rxn29919; EC 2.2.1.2; dG'0 0.0 +/- 0.3 kcal/mol (openTECR)
7. ATP + beta-D-Fructose 6-phosphate <=> ADP + H+ + beta-D-Fructose 1,6-bisphosphate
  ATP:D-fructose-6-phosphate 1-phosphotransferase, rxn15493; EC 2.7.1.11; dG'0 -4.7 +/- 0.7 kcal/mol (openTECR)
8. beta-D-Fructose 1,6-bisphosphate <=> Glycerone-phosphate + Glyceraldehyde3-phosphate
  beta-D-fructose-1,6-bisphosphate D-glyceraldehyde-3-phosphate-lyase (glycerone-phosphate-forming), rxn15116; EC 4.1.2.13; dG'0 5.6 +/- 0.5 kcal/mol (openTECR)
9. Formaldehyde + D-Ribulose5-phosphate <=> D-arabino-6-Phospho-hex-3-ulose
  D-arabino-hex-3-ulose-6-phosphate formaldehyde-lyase (D-ribulose-5-phosphate-forming), rxn03643; EC 4.1.2.43; dG'0 -6.1 +/- 0.0 kcal/mol (openTECR)
10. D-arabino-6-Phospho-hex-3-ulose <=> beta-D-Fructose 6-phosphate
  D-arabino-hex-3-ulose-6-phosphate isomerase, rxn16622; EC 5.3.1.27; dG'0 -3.2 +/- 0.0 kcal/mol (openTECR)

These steps belong to the MetaCyc pathway formaldehyde assimilation II (assimilatory RuMP Cycle).
Classes: Formaldehyde Assimilation; C1 Compound Utilization and Assimilation; Generation of Precursor Metabolite and Energy; Degradation/Utilization/Assimilation
Contains: pentose phosphate pathway (non-oxidative branch); pentose phosphate pathway (oxidative branch) II; pentose phosphate pathway (partial)